MNXR131485: alcohol dehydrogenase

Reaction: 2 NADH + 1,6-Hexanedial = hexane-1,6-diol + 2 NAD(+)
Not balanced or not checked.
EC numbers: 1.1.1.1 (alcohol dehydrogenase)

The same reaction in each source database:
- SABIO-RK 12750: 2 NAD+ + 1,6-Hexanediol = 2 NADH + 2 H+ + 1,6-Hexanedial
